Relations of Homo sapiens RABGGTA in Comparative Toxicogenomics Database, through Pathway Commons
Gene-to-gene relations here were derived automatically, often by joining two papers through a shared chemical. They need not mean that one gene acts on the other.

RABGGTA has its expression controlled by TGFB1 [PMID 30165855].
RABGGTA is affected by 17beta-estradiol [PMID 30165855]; Arsenic Trioxide [PMID 15894607]; FR900359 [PMID 37730182]; GW 4064 [PMID 30611723]; acetylsalicylic acid [PMID 11906190]; acrolein [PMID 32699268]; acrylamide [PMID 32763439]; all-trans-retinoic acid [PMID 15894607]; alpha-pinene [PMID 32699268]; benzo[a]pyrene [PMID 21632981, 27901495]; bisphenol F [PMID 34186270]; cadmium atom [PMID 24376830]; cadmium dichloride [PMID 24527689]; cisplatin [PMID 27392435]; farnesol [PMID 30611723]; formaldehyde [PMID 23649840]; ivermectin [PMID 32959892]; oleic acid [PMID 30611723]; ozone [PMID 32699268]; paracetamol [PMID 21420995, 26690555, 33387578]; sunitinib [PMID 31533062]; testosterone [PMID 33359661]; valproic acid [PMID 29154799]; volatile organic compound [PMID 32699268].